Automatic matches of the figure's words to Homo sapiens gene names (unchecked): FADD, TRAF2, CAD, DAXX, TRADD, AIP, BID, PDK1, BAD, NEB, ATM, HRK

Caption: Core pathway diagram of HDH-SBH drug pair in PCa treatment. (Red rectangles indicate potential therapeutic targets enriched in this study. The figure was obtained from www.kegg.jp/kegg/kegg1.html.)
Paper: Hedyotis diffusae herba -Scutellaria Barbata herba drug pair suppresses prostate cancer by inducing apoptosis. Junfeng Qiu, et al. Sci Rep. 2026;16(NA). PMC12828021, F7
Pathway figure: Core pathway diagram of HDH-SBH drug pair in PCa treatment
